Curated chemical-gene interactions, Comparative Toxicogenomics Database
Organism: Rattus norvegicus

Effects on cell and tissue processes:
- the compound results in decreased 1-phosphatidylinositol-4-phosphate 5-kinase activity, in Bone Marrow (PMID 9381980)

Compound: tiazofurin (MeSH C033706)
